MNXR146572: S-adenosyl-L-methionine:gamma-tocopherol 5-O-methyltransferase

Reaction: S-adenosyl-L-homocysteine + H(+) + (+)-alpha-tocopherol = S-adenosyl-L-methionine + gamma-tocopherol
Mass and charge balanced.
Compounds:
- S-adenosyl-L-homocysteine (MNXM1102167; chebi:57856), C14H20N6O5S, charge 0, SMILES NC1=NC=NC2=C1N=CN2[C@@H]1O[C@H](CSCC[C@H]([NH3+])C(=O)[O-])[C@@H](O)[C@H]1O
- H(+) (MNXM1; mnx:PROTON), H, charge 1, SMILES [H+]
- (+)-alpha-tocopherol (MNXM2741; chebi:18145), C29H50O2, charge 0, SMILES CC1=C(O)C(C)=C2CC[C@@](C)(CCC[C@H](C)CCC[C@H](C)CCCC(C)C)OC2=C1C
- S-adenosyl-L-methionine (MNXM1363767; chebi:59789), C15H23N6O5S, charge 1, SMILES C[S+](CC[C@H]([NH3+])C(=O)[O-])C[C@H]1O[C@@H](N2C=NC3=C2N=CN=C3N)[C@H](O)[C@@H]1O
- gamma-tocopherol (MNXM733034; chebi:18185), C28H48O2, charge 0, SMILES CC1=C(O)C=C2CC[C@@](C)(CCC[C@H](C)CCC[C@H](C)CCCC(C)C)OC2=C1C
EC numbers: 2.1.1.95 (tocopherol C-methyltransferase)

The same reaction in each source database:
- KEGG R07236 (S-adenosyl-L-methionine:gamma-tocopherol 5-O-methyltransferase): S-Adenosyl-L-methionine + gamma-Tocopherol <=> S-Adenosyl-L-homocysteine + alpha-Tocopherol
- MetaCyc TOCOPHEROL-O-METHYLTRANSFERASE-RXN: S-adenosyl-L-methionine + gamma-tocopherol => S-adenosyl-L-homocysteine + alpha-tocopherol + H+
- Rhea 24012: gamma-tocopherol + S-adenosyl-L-methionine = (+)-alpha-tocopherol + S-adenosyl-L-homocysteine + H(+)
- ModelSEED rxn05004 (S-adenosyl-L-methionine:gamma-tocopherol 5-O-methyltransferase; R07236; gamma-tocopherol methyltransferase; tocopherol O-methyltransferase): S-Adenosyl-L-methionine + gamma-Tocopherol = S-Adenosyl-homocysteine + H+ + Vitamin E
- ModelSEED rxn27334 (S-adenosyl-L-methionine:gamma-tocopherol 5-O-methyltransferase; TOCOPHEROL-O-METHYLTRANSFERASE-RXN.d; gamma-tocopherol methyltransferase; tocopherol O-methyltransferase): S-Adenosyl-L-methionine + gamma-Tocopherol = S-Adenosyl-homocysteine + H+ + Vitamin E
